Data on one enzyme class from the literature (BRENDA) (part 1 of 3)

Krug, M.; Straube, G. Degradation of phenolic compounds by the yeast Candida tropicalis HP 15. II. Some properties of the first two enzymes of the degradation pathway (1986), J. Basic Microbiol., 26, 271-281.
Organisms: Candida tropicalis
Natural substrates and products: phenol + NADPH + O2 -> ? (enzyme of phenol degradation pathway)
Substrates and products: 2-aminophenol + O2 + NADPH -> ?; 2-chlorophenol + O2 + NADPH -> ?; 2-methyl-phenol + O2 + NADPH -> ? (i.e. o-cresol); 3-aminophenol + O2 + NADPH -> ?; 3-chlorophenol + O2 + NADPH -> ?; 3-methylphenol + O2 + NADPH -> ? (i.e. m-cresol); 4-aminophenol + O2 + NADPH -> ?; 4-chlorocatechol + O2 + NADPH -> ?; 4-chlorophenol + O2 + NADPH -> ?; 4-methyl-phenol + O2 + NADPH -> ? (i.e. p-cresol); catechol + O2 + NADPH -> ?; metol + O2 + NADPH -> ?; broad specificity; not: salicylic acid; orcinol + O2 + NADPH -> ? (weak); phenol + NADPH + O2 -> catechol + NADP+ + H2O; phloroglucinol + O2 + NADPH -> ?; quinol + O2 + NADPH -> 1,2,4-trihydroxybenzene + NADP+ + H2O; resorcinol + NADPH + O2 -> ?
Cofactors: FAD (activates); NADPH
KM: 0.0015 mM for resorcinol (crude extract); 0.005 mM for phenol (crude extract)
pH optimum: 7.6-8
pH range: 7-8.7 (about 50% of activity maximum at pH 7.0 and 8.7)
Temperature optimum: 30 °C (enzyme from resorcinol grown cells); 40 °C (enzyme from phenol-induced cells)
Thermal stability: 4 °C (stable for some hours)
Stability: longer exposure to ultrasound drastically reduces enzyme activity

Neujahr, H.Y.; Gaal, A. Phenol hydroxylase from yeast. Purification and properties of the enzyme from Trichosporon cutaneum (1973), Eur. J. Biochem., 35, 386-400.
Organisms: Cutaneotrichosporon cutaneum
Substrates and products: 2-aminophenol + O2 + NADPH -> ?; 2-chlorophenol + O2 + NADPH -> ?; 2-fluorophenol + O2 + NADPH -> ?; 3-aminophenol + O2 + NADPH -> ?; 3-chlorophenol + O2 + NADPH -> ?; 3-fluorophenol + O2 + NADPH -> ?; 4-aminophenol + O2 + NADPH -> ?; 4-chlorophenol + O2 + NADPH -> ?; 4-fluorophenol + O2 + NADPH -> ?; broad specificity, reaction results in the formation of the corresponding o-diols; phenol + NADPH + O2 -> catechol + NADP+ + H2O; quinol + O2 + NADPH -> 1,2,4-trihydroxybenzene + NADP+ + H2O
Cofactors: FAD (flavoprotein); FAD (1 mol FAD per mol of enzyme); NADPH
Metals and ions: does not contain heme, non-heme iron or copper
Activators (+): dithiothreitol (20% increase of activity at 1 mM)
Inhibitors (-): 1,10-phenanthroline (slight inhibition at 0.0005 to 0.001 mM); AgNO3 (0.01 mM); ammonium sulfate; ascorbate (52% inhibition at 50 mM); Cl- (90% inhibition at 0.1 M, irreversible); copper-chelating agents (not); CuSO4 (0.01 mM); FeSO4 (0.1 mM); Guanidinium chloride (70-80% inhibition at 0.1 M); H2O2 (71% inhibition at 0.1 M); HgCl2 (0.01 mM); p-chloromercuribenzoate (inhibition is reversed by dithiothreitol); Peroxidase; SDS; Sodium borohydride; Sodium dithionite; Triton X-100; Urea (70-80% inhibition at 2 M)
KM: 0.018 mM for phenol; 0.053 mM for O2; 0.071 mM for NADPH
Specific activity: 8.3 µmol/min/mg
Molecular weight: 148000 Da (gel filtration)
pH optimum: 7.2-7.6 (in phosphate buffer); 8.2 (in Tris-Cl buffer)
pH stability: 5 (stable for at least 7 days)
Stability: chloride destabilizes; phosphate stabilizes
Storage: -20°C, 4-6 weeks stable
Purification: homogeneity

Nakagawa, H.; Takeda, Y. Phenol hydroxylase (1962), Biochim. Biophys. Acta, 62, 423-426.
Organisms: Brevibacterium fuscum
Substrates and products: 2-amino-3-methylphenol + O2 + NADPH -> ?; 2-aminophenol + O2 + NADPH -> ?; 2-chlorophenol + O2 + NADPH -> ?; 2-methyl-phenol + O2 + NADPH -> ? (i.e. o-cresol); 3-aminophenol + O2 + NADPH -> ?; 3-chlorophenol + O2 + NADPH -> ?; 3-methylphenol + O2 + NADPH -> ? (i.e. m-cresol); 4-aminophenol + O2 + NADPH -> ?; 4-chlorophenol + O2 + NADPH -> ?; 4-methyl-phenol + O2 + NADPH -> ?; not: p-hydroxyphenylacetic acid; not: 2,4-, 2,5- and 2,6-dimethylphenols; not: p-hydroxybenzoic acid; not: salicylic acid; orcinol + O2 + NADPH -> ?; phenol + NADPH + O2 -> catechol + NADP+ + H2O; phloroglucinol + O2 + NADPH -> ?; resorcinol + NADPH + O2 -> ?
Cofactors: NADH (less active than NADPH); NADPH
Metals and ions: Cu2+ (participation of Cu2+ in reaction)
Inhibitors (-): copper-chelating agents; glutathione; potassium ethylxanthate (1 mM); Sodium diethyldithiocarbamate (1 mM)
pH optimum: 7.5
Stability: dilution causes considerable loss of activity and cannot be prevented by addition of proteins such as egg or serum albumin or substances of high molecular weight such as Carbowax-4000 or polyvinylpyrrolidone; partially purified enzyme loses considerable activity upon dialysis or aging, addition of boiled extract prepared from crude extract fully restores activity
Purification: partial

Neujahr, H.Y.; Gaal, A. Phenol hydroxylase from yeast. Sulfhydryl groups in phenol hydroxylase from Trichosporon cutaneum (1975), Eur. J. Biochem., 58, 351-357.
Organisms: Cutaneotrichosporon cutaneum
Substrates and products: phenol + NADPH + O2 -> catechol + NADP+ + H2O
Cofactors: FAD (2 FAD groups per enzyme molecule); NADPH
Inhibitors (-): 5,5'-dithiobis(2-nitrobenzoate); p-hydroxymercuribenzoate
Subunits: dimer (2 * 76000, SDS-PAGE)
Molecular weight: 76000 Da (2 * 76000, SDS-PAGE); 148000 Da (gel filtration)

Kjellen, K.G.; Neujahr, H.Y. Immobilization of phenol hydroxylase (1979), Biotechnol. Bioeng., 21, 715-719.
Organisms: Cutaneotrichosporon cutaneum
Substrates and products: phenol + NADPH + O2 -> catechol + NADP+ + H2O
Cofactors: FAD (2 FAD groups per enzyme molecule); NADPH
Storage: anion exchanger-immobilized enzyme is stable for several months at 4°C in 0.01 M buffers at pH 7.6

Detmer, K.; Massey, V. Effect of monovalent anions on the mechanism of phenol hydroxylase (1984), J. Biol. Chem., 259, 11265-11272.
Organisms: Cutaneotrichosporon cutaneum
Substrates and products: phenol + NADPH + O2 -> catechol + NADP+ + H2O (reaction mechanism)
Cofactors: NADPH
Metals and ions: Monovalent anions (effect on mechanism)
Inhibitors (-): azide; Cl-
Ki: 0.5 mM for azide; 8.6 mM for Cl-

Detmer, K.; Massey, V. Effect of substrate and pH on the oxidative half-reaction of phenol hydroxylase (1985), J. Biol. Chem., 260, 5998-6005.
Organisms: Cutaneotrichosporon cutaneum
Substrates and products: 2,3,5,6-tetrafluorophenol + O2 + NADPH -> 3,4,6-trifluoro-2-benzoquinone + NADP+ + F-; 3-aminophenol + O2 + NADPH -> ?; 3-chlorophenol + O2 + NADPH -> ?; 3-hydroxyphenol + O2 + NADPH -> ?; 3-methylphenol + O2 + NADPH -> ?; 4-hydroxyphenol + O2 + NADPH -> ?; phenol + NADPH + O2 -> catechol + NADP+ + H2O; thiophenol + O2 + NADPH -> ?
Cofactors: NADPH
Activators (+): Thiophenol (binds to the enzyme and stimulates NADPH oxidation)
pH optimum: effect of pH on oxidative half-reaction

Neujahr, H.Y.; Kjellen, K.G. Phenol hydroxylase from yeast. Reaction with phenol derivatives (1978), J. Biol. Chem., 253, 8835-8841.
Organisms: Cutaneotrichosporon cutaneum
Substrates and products: 2-chlorophenol + O2 + NADPH -> ?; 2-fluorophenol + O2 + NADPH -> ?; 2-methyl-phenol + O2 + NADPH -> ?; 3-chlorophenol + O2 + NADPH -> ?; 3-fluorophenol + O2 + NADPH -> ?; 3-methylphenol + O2 + NADPH -> ?; 4-chlorophenol + O2 + NADPH -> ?; 4-fluorophenol + O2 + NADPH -> ?; 4-methyl-phenol + O2 + NADPH -> ?; catechol + O2 + NADPH -> ?; phenol + NADPH + O2 -> catechol + NADP+ + H2O; resorcinol + NADPH + O2 -> ?; various phenolic substrates + NADPH + H+ + O2 -> ?
Cofactors: NADPH
KM: 0.005 mM for 2-Fluorophenol; 0.008 mM for 3-Fluorophenol; 0.012 mM for catechol; 0.017 mM for 4-Fluorophenol; 0.03 mM for NADPH (cosubstrate 3-fluorophenol); 0.032 mM for resorcinol; 0.039 mM for 4-Chlorophenol; 0.04 mM for NADPH (+ 2-fluorophenol); 0.05 mM for NADPH (+ phenol or resorcinol); 0.055 mM for 3-chlorophenol; 0.09 mM for NADPH (+ catechol); 0.1 mM for NADPH (+ 4-fluorophenol); 0.5 mM for NADPH (+ 4-chlorophenol); 0.6 mM for NADPH (cosubstrate 3-chlorophenol); 0.7 mM for NADPH (+ 2-chlorophenol or 3-methylphenol); 0.8 mM for NADPH (+ 4-methylphenol); 1.3 mM for NADPH (+ 2-methylphenol); 1.7 mM for NADPH (in the absence of a phenolic substrate)
kcat: 2.08-11.5 s-1 for NADPH (value depends on phenolic substrate); 4.5-13.2 s-1 for various phenolic substrates

Neujahr, H.Y. Effect of anions, chaotropes, and phenol on the attachment of flavin adenine dinucleotide to phenol hydroxylase (1983), Biochemistry, 22, 580-584.
Organisms: Cutaneotrichosporon cutaneum
Cofactors: FAD; NADPH
Metals and ions: anions (effect of anions on attachment of flavin)
Inhibitors (-): acetate (50% inhibition at 0.123 M); Br- (50% inhibition at 0.072 M); Cl- (50% inhibition at 0.022 M); CN- (50% inhibition at 0.004 M); ethylene glycol; F- (50% inhibition at 0.01 M); I- (50% inhibition at 0.05 M); Mg2+; NO3- (50% inhibition at 0.035 M); trichloroacetate (complete inhibition at 0.1 M)
Specific activity: 3.4 µmol/min/mg

Neujahr, H.Y.; Kjellen, K.G. Phenol hydroxylase from yeast: a lysyl residue essential for binding of reduced nicotinamide adenine dinucleotide phosphate (1980), Biochemistry, 19, 4967-4972.
Organisms: Cutaneotrichosporon cutaneum
Cofactors: FAD; NADPH
Inhibitors (-): formaldehyde; Glutardialdehyde; phenol (excess phenol inhibits); phosphate (60-70% inhibition at 5 mM); pyridoxal 5'-phosphate (reversible, 50% loss of activity in 2 min at 0.5 mM); pyridoxamine phosphate (slight)
pH optimum: 7.6

Selitz, T.; Neujahr, H.Y. Phenol hydroxylase from yeast. A model for phenol binding and an improved purification procedure (1987), Eur. J. Biochem., 170, 343-349.
Organisms: Cutaneotrichosporon cutaneum
Substrates and products: phenol + NADPH + O2 -> catechol + NADP+ + H2O
Cofactors: NADPH
Inhibitors (-): phenol (substrate inhibition)
Ki: 0.17 mM for phenol
Specific activity: 5.5 µmol/min/mg
Subunits: dimer
Storage: -70°C, 6 months stable

Mörtberg, M.; Neujahr, H.Y. In situ and in vitro kinetics of phenol hydroxylase (1987), Biochem. Biophys. Res. Commun., 146, 41-46.
Organisms: Cutaneotrichosporon cutaneum
Substrates and products: 2-fluorophenol + O2 + NADPH -> ?; 3-chlorophenol + O2 + NADPH -> ?; 3-fluorophenol + O2 + NADPH -> ?; 3-methylphenol + O2 + NADPH -> ?; 4-chlorophenol + O2 + NADPH -> ?; 4-fluorophenol + O2 + NADPH -> ?; 4-methyl-phenol + O2 + NADPH -> ?; catechol + O2 + NADPH -> ?; phenol + NADPH + O2 -> catechol + NADP+ + H2O; resorcinol + NADPH + O2 -> ?
Cofactors: NADPH
Activators (+): PEG 400 (slight increase)
Inhibitors (-): 2-Fluorophenol (substrate inhibition); 3-chlorophenol (substrate inhibition); 3-Fluorophenol (substrate inhibition); 4-Chlorophenol (substrate inhibition); 4-Fluorophenol (substrate inhibition); catechol (substrate inhibition); phenol (substrate inhibition); resorcinol (substrate inhibition)
Ki: 0.72 mM for phenol; 1.8 mM for resorcinol; 2.3 mM for 3-chlorophenol; 2.3 mM for 4-Fluorophenol; 2.6 mM for 4-Chlorophenol; 6.3 mM for 3-Fluorophenol; 12.5 mM for catechol; 30.8 mM for 2-Fluorophenol
KM: Km value is 6-20times higher when phenol derivative is added before NADPH

Cadieux, E.; Vrajmasu, V.; Achim, C.; Powlowski, J.; Muenck, E. Biochemical, Mossbauer, and EPR studies of the diiron cluster of phenol hydroxylase from Pseudomonas sp. strain CF 600 (2002), Biochemistry, 41, 10680-10691.
Organisms: Pseudomonas sp., Pseudomonas sp. CF 600
Substrates and products: phenol + NADPH + O2 -> catechol + NADP+ + H2O [Pseudomonas sp., Pseudomonas sp. CF 600]
Inhibitors (-): dithiothreitol (dithiothreitol acts as H2O2 generator and inhibits the oxygenase component of the enzyme, catalase protects the loss of activity) [Pseudomonas sp.]
Specific activity: 0.78-1.4 µmol/min/mg [Pseudomonas sp.]
Subunits: dimer (SDS-PAGE shows three polypeptides with molecular masses of 13000, 39000 and 60000, gel filtration experiments are consistent with the existence of a dimer) [Pseudomonas sp.]
Purification: purification of the oxygenase component [Pseudomonas sp.]

Enroth, C.; Neujahr, H.; Schneider, G.; Lindqvist, Y. The crystal structure of phenol hydroxylase in complex with FAD and phenol provides evidence for a concerted conformational change in the enzyme and its cofactor during catalysis (1998), Structure, 6, 605-617.
Organisms: Cutaneotrichosporon cutaneum
Cofactors: FAD; NADPH
Subunits: dimer (homodimer, each subunit consists of 3 domains)
Crystal structure: complexed with FAD and phenol, hanging drop vapour diffusion method

Hino, S.; Watanabe, K.; Takahashi, N. Phenol hydroxylase cloned from Ralstonia eutropha strain E2 exhibits novel kinetic properties (1998), Microbiology, 144, 1765-1772.
Organisms: Cupriavidus necator, Cupriavidus necator E2
Substrates and products: phenol + NADPH + O2 -> catechol + NADP+ + H2O [Cupriavidus necator, Cupriavidus necator E2]

Kaelin, M.; Neujahr, H.Y.; Weissmahr, R.N.; Sejlitz, T.; Joehl, R.; Fiechter, A.; Reiser, J. Phenol hydroxylase from Trichosporon cutaneum: gene cloning, sequence analysis, and functional expression in Escherichia coli (1992), J. Bacteriol., 174, 7112-7120.
Organisms: Cutaneotrichosporon cutaneum
Substrates and products: 4-chlorophenol + O2 + NADPH -> ?; 4-fluorophenol + O2 + NADPH -> ?; 4-methyl-phenol + O2 + NADPH -> ?; phenol + NADPH + O2 -> catechol + NADP+ + H2O; resorcinol + NADPH + O2 -> ?
Inhibitors (-): phenol (excess phenol inhibits)
Ki: 1.305 mM for phenol
KM: 0.003 mM for phenol

Maeda-Yorita, K.; Massey, V. On the reaction mechanism of phenol hydroxylase. New information obtained by correlation of fluorescence and absorbance stopped flow studies (1993), J. Biol. Chem., 268, 4134-4144.
Organisms: Cutaneotrichosporon cutaneum
Substrates and products: resorcinol + NADPH + O2 -> ? (reaction mechanism)

Peelen, S.; Rietjens, I.M.C.M.; Boersma, M.G.; Vervoort, J. Conversion of phenol derivatives to hydroxylated products by phenol hydroxylase from Trichosporon cutaneum. A comparison of regioselectivity and rate of conversion with calculated molecular orbital substrate characteristics (1995), Eur. J. Biochem., 227, 284-291.
Organisms: Cutaneotrichosporon cutaneum
Substrates and products: 2,3,4-trifluorophenol + O2 + NADPH -> ?; 2,3,5,6-tetrafluorophenol + O2 + NADPH -> ?; 2,3,5-trifluorophenol + O2 + NADPH -> ?; 2,3,6-trifluorophenol + O2 + NADPH -> ?; 2,3-difluorophenol + O2 + NADPH -> ?; 2,4-difluorophenol + O2 + NADPH -> ?; 2,5-difluorophenol + O2 + NADPH -> ?; 2,6-difluorophenol + O2 + NADPH -> ?; 2-fluorophenol + O2 + NADPH -> ?; 3,4,5-trifluorophenol + O2 + NADPH -> ?; 3,4-difluorophenol + O2 + NADPH -> ?; 3,5-difluorophenol + O2 + NADPH -> ?; 3-chloro-4-fluorophenol + O2 + NADPH -> ?; 3-fluorophenol + O2 + NADPH -> ?; 4-chloro-3-fluorophenol + O2 + NADPH -> ?; 4-fluorophenol + O2 + NADPH -> ?; overview of possible reaction products of fluorinated phenols; pentafluorophenol + O2 + NADPH -> ?
kcat: various phenolic substrates
Specific activity: 5 µmol/min/mg
Purification: 90% pure

Peelen, S.; Rietjens, I.M.C.M.; van Berkel, W.J.H.; van Workum, W.A.T.; Vervoort, J. Fluorine-19 NMR study on the pH-dependent regioselectivity and rate of the ortho-hydroxylation of 3-fluorophenol by phenol hydroxylase from Trichosporon cutaneum. Implications for the reaction mechanism (1993), Eur. J. Biochem., 218, 345-353.
Organisms: Cutaneotrichosporon cutaneum
Substrates and products: 3-fluorophenol + O2 + NADPH -> ? (below pH 6.5 3-fluorophenol is preferentially hydroxylated at the C6 ortho position, at increasing pH the C2 ortho-hydroxylation becomes more predominant)
Specific activity: 6 µmol/min/mg
Purification: 90% pure

Pessione, E.; Divari, S.; Griva, E.; Cavaletto, M.; Rossi, G.L.; Gilardi, G.; Giunta, C. Phenol hydroxylase from Acinetobacter radioresistens is a multicomponent enzyme. Purification and characterization of the reductase moiety (1999), Eur. J. Biochem., 265, 549-555.
Organisms: Acinetobacter radioresistens
Substrates and products: phenol + NADPH + O2 -> catechol + NADP+ + H2O (cytochrome c, 2,6-dichlorophenolindophenol, potassium ferricyanide and nitro blue tetrazolium can act as electron acceptors in vitro)
Metals and ions: Fe2+ (iron-sulfur cluster of the type 2Fe-2S)
KM: Km values with various electron acceptors
kcat: with various electron acceptors
Specific activity: 429.5 µmol/min/mg
Molecular weight: 38800 Da (gel filtration); 41000 Da (SDS-PAGE)

Waters, S.; Neujahr, H.Y. A fermentor culture for production of recombinant phenol hydroxylase (1994), Protein Expr. Purif., 5, 534-540.
Organisms: Cutaneotrichosporon cutaneum
Cofactors: FAD (1 FAD per monomer)
kcat: 12 s-1 for phenol
Specific activity: 5.4 µmol/min/mg; 7 µmol/min/mg
Molecular weight: 67000 Da (SDS-PAGE)

Waters, S.; Neujahr, H.Y. Sources and nature of heterogeneity in recombinant phenol hydroxylase derived from the basidiomycetous soil yeast Trichosporon cutaneum (1997), Biotechnol. Appl. Biochem., 25, 235-242.
Organisms: Cutaneotrichosporon cutaneum
Cofactors: FAD (2 FAD per dimer and 3 FAD per tetramer after removing FAD and reconstituting the apoenzyme with the cofactor)
Specific activity: 0.84 µmol/min/mg (tetrameric form); 1.5 µmol/min/mg (reconstituted tetrameric form); 2.3 µmol/min/mg (dimeric form); 2.6 µmol/min/mg (reconstituted dimeric form)
Subunits: tetramer (4 * 76000, non-denaturing PAGE, after expression in Escherichia coli)
Molecular weight: 76000 Da (4 * 76000, non-denaturing PAGE, after expression in Escherichia coli); 302000 Da (gel filtration)

Xu, D.; Ballou, D.P.; Massey, V. Studies of the mechanism of phenol hydroxylase: mutants Tyr289Phe, Asp54Asn, and Arg281Met (2001), Biochemistry, 40, 12369-12378.
Organisms: Cutaneotrichosporon cutaneum
Variants: D54N (slower reaction than wild type enzyme, higher dissociation constant for binding of phenol than wild type enzyme); R281M (slower reaction than wild type enzyme, binds the FAD cofactor more weakly than wild type enzyme); Y298F (binds phenol more weakly than wild type enzyme)

Xu, D.; Enroth, C.; Lindqvist, Y.; Ballou, D.P.; Massey, V. Studies of the mechanism of phenol hydroxylase: Effect of mutation of proline 364 to serine (2002), Biochemistry, 41, 13627-13636.
Organisms: Cutaneotrichosporon cutaneum
Substrates and products: 3-methylphenol + O2 + NADPH -> ? (i.e. m-cresol); phenol + NADPH + O2 -> catechol + NADP+ + H2O; resorcinol + NADPH + O2 -> ?
Variants: P364S (only 13% of the FAD is utilized to hydroxylate the substrate phenol, when resorcinol is used as substrate, the reaction is not significantly different from the reaction of the wild type enzyme)

Enroth, C. High-resolution structure of phenol hydroxylase and correction of sequence errors (2003), Acta Crystallogr. Sect. D, 59, 1597-1602.
Organisms: Cutaneotrichosporon cutaneum
Crystal structure: the crystal structure model of phenol hydroxylase corrected for 11 sequence errors and refined against new data to 1.7 A resolution

Cafaro, V.; Izzo, V.; Scognamiglio, R.; Notomista, E.; Capasso, P.; Casbarra, A.; Pucci, P.; Di Donato, A. Phenol hydroxylase and toluene/o-xylene monooxygenase from Pseudomonas stutzeri OX1: interplay between two enzymes (2004), Appl. Environ. Microbiol., 70, 2211-2219.
Organisms: Pseudomonas stutzeri, Pseudomonas stutzeri OX1
Natural substrates and products: phenol + NADH + H+ + O2 -> catechol + NAD+ + H2O (coupling between phenol hydroxylase and toluene/o-xylene monooxygenase optimizes the use of nonhydroxylated aromatic molecules by the draining effect of phenol hydroxylase on the products of oxidation catalyzed by toluene/o-xylene monooxygenase, thus avoiding phenol accumulation) [Pseudomonas stutzeri, Pseudomonas stutzeri OX1]
Substrates and products: phenol + NADH + H+ + O2 -> catechol + NAD+ + H2O [Pseudomonas stutzeri, Pseudomonas stutzeri OX1]
Cofactors: NADH (the phenol hydrolxylase component P reduces several artificial electron acceptors such as horse heart cytochrome c, 2,6-dichlorophenolindophenol, and potassium ferricyanide, with either NADH or NADPH as electron donor. NADH is preferentially used) [Pseudomonas stutzeri]; NADPH (the phenol hydrolxylase component P reduces several artificial electron acceptors such as horse heart cytochrome c, 2,6-dichlorophenolindophenol, and potassium ferricyanide, with either NADH or NADPH as electron donor. NADH is preferentially used) [Pseudomonas stutzeri]
KM: 0.03779 mM for NADH (phenol hydrolxylase component P) [Pseudomonas stutzeri]; 0.61 mM for phenol (reconstituted enzyme complex) [Pseudomonas stutzeri]; 0.9 mM for NADPH (phenol hydrolxylase component P) [Pseudomonas stutzeri]
kcat: 0.286 s-1 for phenol (reconstituted enzyme complex) [Pseudomonas stutzeri]

Alexievaa, Z.; Gerginova, M.; Zlateva, P.; Peneva, N. Comparison of growth kinetics and phenol metabolizing enzymes of Trichosporon cutaneum R57 and mutants with modified degradation abilities (2004), Enzyme Microb. Technol., 34, 242-247.
Organisms: Cutaneotrichosporon cutaneum
Natural substrates and products: first enzyme of phenol biodegradation
Localisation: intracellular

Griva, E.; Pessione, E.; Divari, S.; Valetti, F.; Cavaletto, M.; Rossi, G.L.; Giunta, C. Phenol hydroxylase from Acinetobacter radioresistens S13. Isolation and characterization of the regulatory component (2003), Eur. J. Biochem., 270, 1434-1440.
Organisms: Acinetobacter radioresistens, Acinetobacter radioresistens S13
Cofactors: FAD (the reductase component PHR contains one FAD) [Acinetobacter radioresistens]
Metals and ions: Iron (the reductase component PHR contains one iron-sulfur cluster, whose function is electron transfer from NADH to the dinuclear iron centre of the oxygenase) [Acinetobacter radioresistens]
Source tissue: culture condition:phenol-grown cell [Acinetobacter radioresistens]
Subunits: the whole enzyme phenol hydroxylase comprises an oxygenase component (PHO), a reductase component (PHR) and a regulatory component (PHI). PHI is required for catalysis of the conversion of phenol to catechol in vitro, but is not required for PHR activity towards alternative electron acceptors such as cytochrome c and Nitro Blue Tetrazolium. The molecular mass of PHI is determined to be 10000 Da by SDS-PAGE, 8800 Da by MALDI-TOF spectrometry and 18000 Da by gel filtration. PHI is in the native state a homodimer. In the reconstituted system, optimal rate is achieved when the stoichiometry of the components is 2 reductase monomers:1 PHI dimer: 1 PHO (alphabetagamma)2 [Acinetobacter radioresistens]
pI: isoelectric point of the regulatory component PHI is 4.1 [Acinetobacter radioresistens]

Divari, S.; Valetti, F.; Caposio, P.; Pessione, E.; Cavaletto, M.; Griva, E.; Gribaudo, G.; Gilardi, G.; Giunta, C. The oxygenase component of phenol hydroxylase from Acinetobacter radioresistens S13 (2003), Eur. J. Biochem., 270, 2244-2253.
Organisms: Acinetobacter radioresistens, Acinetobacter radioresistens S13
Substrates and products: 3,4-dimethylphenol + NADH + H+ + O2 -> 1,2-dihydroxy-3,4-dimethylbenzene + NAD+ + H2O (85% of the activity with phenol) [Acinetobacter radioresistens, Acinetobacter radioresistens S13]; 3-chlorophenol + NADH + H+ + O2 -> 4-chlorocatechol + NAD+ + H2O (15% of the activity with phenol) [Acinetobacter radioresistens, Acinetobacter radioresistens S13]; 4-chlorophenol + NADH + H+ + O2 -> 1,2-dihydroxy-4-methylbenzene + NAD+ + H2O [Acinetobacter radioresistens, Acinetobacter radioresistens S13]; 4-chlorophenol + NADH + H+ + O2 -> 4-chlorocatechol + NAD+ + H2O (27% of the activity with phenol) [Acinetobacter radioresistens]; 4-fluorophenol + NADH + H+ + O2 -> 1,2-dihydroxy-4-fluorobenzene + NAD+ + H2O [Acinetobacter radioresistens]; 4-methylphenol + NADH + H+ + O2 -> 1,2-dihydroxy-4-methylbenzene + NAD+ + H2O [Acinetobacter radioresistens]; m-cresol + NADH + H+ + O2 -> 4-methylcatechol + NAD+ + H2O (60% of the activity with phenol) [Acinetobacter radioresistens]; no PHO activity with p-hydroxybenzoic acid, m-hydroxybenzoic acid, 2,3-dinitrophenol, 3,4-dichlorophenol, 2,4,5-trichlorophenol, 2,2'-dihydroxybiphenyl and L-Tyr [Acinetobacter radioresistens, Acinetobacter radioresistens S13]; o-cresol + NADH + H+ + O2 -> 3-methylcatechol + NAD+ + H2O (60% of the activity with phenol) [Acinetobacter radioresistens]; p-cresol + NADH + H+ + O2 -> 4-methylcatechol + NAD+ + H2O (60% of the activity with phenol) [Acinetobacter radioresistens]; phenol + NADH + H+ + O2 -> catechol + NAD+ + H2O [Acinetobacter radioresistens, Acinetobacter radioresistens S13]
Cofactors: NADH [Acinetobacter radioresistens]
kcat: 1980 s-1 for NADH (oxygenase component PHO) [Acinetobacter radioresistens]; 1980 s-1 for phenol (oxygenase component PHO) [Acinetobacter radioresistens]
Subunits: hexamer ((alphabetagamma)2, 2 * 54000 + 2 * 37800 + 2 * 11600, oxygenase component PHO, SDS-PAGE) [Acinetobacter radioresistens]
Molecular weight: 11600 Da ((alphabetagamma)2, 2 * 54000 + 2 * 37800 + 2 * 11600, oxygenase component PHO, SDS-PAGE) [Acinetobacter radioresistens]; 37800 Da ((alphabetagamma)2, 2 * 54000 + 2 * 37800 + 2 * 11600, oxygenase component PHO, SDS-PAGE) [Acinetobacter radioresistens]; 54000 Da ((alphabetagamma)2, 2 * 54000 + 2 * 37800 + 2 * 11600, oxygenase component PHO, SDS-PAGE) [Acinetobacter radioresistens]; 207000 Da (oxygenase component PHO, gel filtration) [Acinetobacter radioresistens]
pH optimum: 7.5 (oxygenase component PHO) [Acinetobacter radioresistens]
pH range: 6.5-8.5 (pH 6.5: about 45% of maximal activity, pH 8.5: about 30% of maximal activity, oxygenase component PHO) [Acinetobacter radioresistens]
Temperature optimum: 24 °C (and a second smaller peak at 32°C) [Acinetobacter radioresistens]
Temperature range: 20-37 °C (20°C: about 70% of maximal activity, 24°C: maximal activity, 30°C: about 40% of maximal activity, 32°C: about 65% of maximal activity, 37°C: about 30% of maximal activity, oxygenase component PHO) [Acinetobacter radioresistens]
pI: 6.7 (oxygenase component PHO) [Acinetobacter radioresistens]
Cloning: oxygenase component PHO [Acinetobacter radioresistens]
Purification: oxygenase component PHO [Acinetobacter radioresistens]

Stiborova, M.; Sucha, V.; Miksanova, M.; Paca, J.Jr.; Paca, J. Hydroxylation of phenol to catechol by Candida tropicalis: involvement of cytochrome P450 (2003), Gen. Physiol. Biophys., 22, 167-179.
Organisms: Candida tropicalis
Substrates and products: phenol + NADH + H+ + O2 -> catechol + NAD+ + H2O; phenol + NADPH + H+ + O2 -> catechol + NADP+ + H2O
Cofactors: cytochrome P450 (essential component of the enzyme system); NAD+; NADP+
Localisation: microsome

Jeong, J.J.; Kim, J.H.; Kim, C.K.; Hwang, I.; Lee, K. 3- and 4-alkylphenol degradation pathway in Pseudomonas sp. strain KL28: genetic organization of the lap gene cluster and substrate specificities of phenol hydroxylase and catechol 2,3-dioxygenase (2003), Microbiology, 149, 3265-3277.
Organisms: Pseudomonas sp., Pseudomonas sp. KL28
Substrates and products: 3-ethylphenol + NADH + H+ + O2 -> 4-ethylcatechol + NAD+ + H2O [Pseudomonas sp., Pseudomonas sp. KL28]; 4-ethylphenol + NADH + H+ + O2 -> 4-ethylcatechol + NAD+ + H2O [Pseudomonas sp., Pseudomonas sp. KL28]; 4-propylphenol + NADH + H+ + O2 -> 4-propylcatechol + NAD+ + H2O (low activity) [Pseudomonas sp., Pseudomonas sp. KL28]; m-cresol + NADH + H+ + O2 -> 4-methylcatechol + NAD+ + H2O [Pseudomonas sp., Pseudomonas sp. KL28]; o-cresol + NADH + H+ + O2 -> 3-methylcatechol + NAD+ + H2O (low activity) [Pseudomonas sp.]; p-cresol + NADH + H+ + O2 -> 4-methylcatechol + NAD+ + H2O [Pseudomonas sp.]; phenol + NADH + H+ + O2 -> catechol + NAD+ + H2O [Pseudomonas sp., Pseudomonas sp. KL28]
Cofactors: NADH [Pseudomonas sp.]

Ahuatzi-Chacon, D.; Ordorica-Morales, G.; Ruiz-Ordaz, N.; Cristiani-Urbina, E.; Juarez-Ramirez, C.; Galindez-Mayer, J. Kinetic study of phenol hydroxylase and catechol 1,2-dioxygenase dioxygenase biosynthesis by Candida tropicalis cells grown on different phenolic substrates. (2004), World J. Microbiol. Biotechnol., 20, 695-702.
Organisms: Candida tropicalis
Source tissue: culture condition:phenol-grown cell (high levels of specific activity when phenol is used as major carbon and energy source)

Teramoto, M.; Futamata, H.; Harayama, S.; Watanabe, K. Characterization of a high-affinity phenol hydroxylase from Comamonas testosteroni R5 by gene cloning, and expression in Pseudomonas aeruginosa PAO1c (1999), Mol. Gen. Genet., 262, 552-558.
Organisms: Comamonas testosteroni, Comamonas testosteroni R5
Natural substrates and products: phenol + NADPH + O2 -> catechol + NADP+ + H2O (initial step in phenol-degrading pathway) [Comamonas testosteroni, Comamonas testosteroni R5]
Substrates and products: 2-ethylphenol + NADPH + O2 -> 3-ethyl-benzene-1,2-diol + NADP+ + H2O (18% of the activity with phenol) [Comamonas testosteroni, Comamonas testosteroni R5]; 3,4-dimethylphenol + NADPH + O2 -> ? (72% of the activity with phenol) [Comamonas testosteroni, Comamonas testosteroni R5]; benzene + NADPH + O2 -> ? (26% of the activity with phenol) [Comamonas testosteroni]; m-chlorophenol + NADPH + O2 -> 4-chloro-benzene-1,2-diol + NADP+ + H2O (18% of the activity with phenol) [Comamonas testosteroni]; m-cresol + NADPH + O2 -> ? (114% of the activity with phenol) [Comamonas testosteroni]; o-chlorophenol + NADPH + O2 -> 3-chloro-benzene-1,2-diol + NADP+ + H2O (20% of the activity with phenol) [Comamonas testosteroni]; o-cresol + NADPH + O2 -> 3-methylcatechol + NADP+ + H2O (37% of the activity with phenol, measured as substrate-dependent oxygen uptake rate by derivatives of Pseudomonas aeruginosa PAO1c carrying the enzyme genes after induction with phenol) [Comamonas testosteroni]; orcinol + NADPH + O2 -> ? (46% of the activity with phenol) [Comamonas testosteroni]; p-chlorophenol + NADPH + O2 -> ? (84% of the activity with phenol) [Comamonas testosteroni]; p-cresol + NADPH + O2 -> 4-methylcatechol + NADP+ + H2O (114% of the activity with phenol) [Comamonas testosteroni]; phenol + NADPH + O2 -> catechol + NADP+ + H2O [Comamonas testosteroni, Comamonas testosteroni R5]; quinol + NADPH + O2 -> ? (63% of the activity with phenol) [Comamonas testosteroni]; resorcinol + NADPH + O2 -> ? (27% of the activity with phenol) [Comamonas testosteroni, Comamonas testosteroni R5]; toluene + NADPH + O2 -> ? (28% of the activity with phenol) [Comamonas testosteroni]
Cloning: expression in Pseudomonas aeruginosa PAO1c [Comamonas testosteroni]

Enzyme: EC 1.14.13.7: phenol 2-monooxygenase (NADPH).
Synonyms: LmPH, Mph, MphN, multi-component phenol hydroxylase, multicomponent PH, multicomponent phenol hydroxylase, oxygenase, phenol 2-mono-, PHE, phenol hydroxylase, phenol o-hydroxylase, PHH, PHO, PHR, single-component PH, SPH
KEGG pathways: Aminobenzoate degradation; Biosynthesis of secondary metabolites; Biosynthesis of type II polyketide products; Chlorocyclohexane and chlorobenzene degradation; Microbial metabolism in diverse environments; Riboflavin metabolism
MetaCyc pathways: 2,4-dichlorophenoxyacetate degradation; 5,6-dimethylbenzimidazole biosynthesis I (aerobic); bacterial bioluminescence; benzene degradation II (aerobic); chlorinated phenols degradation; dibenzothiophene desulfurization; phenol degradation I (aerobic); toluene degradation II (aerobic) (via 4-methylcatechol); toluene degradation to 2-hydroxypentadienoate I (via o-cresol)
BRENDA pathways: aerobic toluene degradation; flavin biosynthesis; non-pathway related; phenol degradation
Neujahr 1973, Protein: yeast
Kjellen 1979, Protein: yeast
Neujahr 1978, Protein: yeast
Selitz 1987, Protein: yeast
Hino 1998, Protein: formerly Alcaligenes sp. [Cupriavidus necator, Cupriavidus necator E2]
Peelen 1995, Protein: yeast
Alexievaa 2004, Protein: R57, mutants able to degrade higher phenol concentration exhibits elevated specific activity
Griva 2003, Protein: S13 [Acinetobacter radioresistens, Acinetobacter radioresistens S13]
Divari 2003, Protein: S13 [Acinetobacter radioresistens, Acinetobacter radioresistens S13]
Divari 2003, Names used: phenol hydroxylase (multicomponent enzyme made up of three moieties: a reductase (PHR), and an oxygenase (PHO) and a regulative component) [Acinetobacter radioresistens]; PHO (oxygenase component of the phenyl hydroxylase) [Acinetobacter radioresistens]; PHR (reductase component of phenyl hydroxylase) [Acinetobacter radioresistens]
Jeong 2003, Names used: Mph [Pseudomonas sp.]; multicomponent phenol hydroxylase [Pseudomonas sp.]